Pathway figure: Biosynthetic routes to L-ascorbate in higher plants
Paper: L-Ascorbate biosynthesis in higher plants: the role of VTC2. Carole L. Linster, et al. Trends Plant Sci. ;13(11):567-573. PMC2583178, F1

Caption: Biosynthetic routes to L-ascorbate in higher plants. The major L-galactose pathway is highlighted in yellow with intermediates in bold type []; alternative proposed biosynthetic routes are highlighted in blue [–]. Designations are given in italics for genes encoding known enzymes of the pathways; question marks indicate possible reactions where the gene and the specific enzyme have not yet been identified. The central reaction (and the first committed step for L-ascorbate synthesis) in the L-galactose pathway, which is catalyzed by VTC2 and VTC5, is shown in a larger font. Enzymes catalyzing the numbered reactions are: 1, hexokinase; 2, phosphoglucose isomerase; 3, phosphomannose isomerase (PMI); 4, phosphomannomutase (PMM); 5, GDP-D-mannose pyrophosphorylase; 6, GDP-D-mannose 3′,5′-epimerase (GME); 7, GDP-L-galactose phosphorylase; 8, L-galactose-1-P phosphatase; 9, L-galactose dehydrogenase; 10, L-galactono-1,4-lactone dehydrogenase (GLDH); 11, nucleotide pyrophosphatase or sugar-1-P guanylyltransferase; 12, sugar phosphatase; 13, sugar dehydrogenase; 14, L-gulono-1,4-lactone dehydrogenase/oxidase; 15, myo-inositol oxygenase; 16, uronate reductase; 17, aldonolactonase; 18, methylesterase; 19, D-galacturonate reductase.
